A lipid-related gene of Rattus norvegicus (LIPID MAPS Proteome Database).

GO function: steroid binding (IBA); steroid hormone receptor activity (IBA)
GO process: response to steroid hormone (IBA); steroid hormone mediated signaling pathway (IBA)
GO component: integral component of membrane (IEA); plasma membrane (IBA)
Domains: AdipoR/Haemolysin-III-related

The entry described above is Paqr8, progestin and adipoQ receptor family member VIII (Rattus norvegicus).